Reaction: UDP (MNXM1102128) + Keratan sulfate I biosynthesis, precursor 4 (MNXM11975) = UDP-N-acetyl-alpha-D-glucosamine (MNXM1104529) + Keratan sulfate I biosynthesis, precursor 3 (MNXM11967)
Not balanced or not checked.

The same reaction in each source database:
- BiGG: H+ + Keratan sulfate I biosynthesis, precursor 4 + UDP C9H11N2O12P2 = Keratan sulfate I biosynthesis, precursor 3 + UDP-N-acetyl-D-glucosamine

Names: N-acetyllactosaminide beta-1,3-N-acetylglucosaminyltransferase, Golgi apparatus

Source identifiers: BiGG AG13T5g
MetaNetX MNXR95519
